Protein: mob1
Species: Schizosaccharomyces pombe
Database: Gene Ontology annotations (PomBase)
Regulator gene: SPBC428.13c, Sid2-Mob1 kinase complex regulatory subunit Mob1

Activated targets (1):
- sid2 (SPAC24B11.11c), serine/threonine protein kinase (NDR family) Sid2: target of protein kinase activator activity, genetic interaction, PMID 15060149
